Malignant neoplasm of thyroid
Organism: Homo sapiens
Source: DisGeNet, disease

Members (5):
- BRAF, KRAS, NRAS, PRKAR1A, RET